MNXR202335: reaction in the MetaNetX namespace

Reaction: (10E)-octadecenoate + H2O = (R)-10-hydroxyoctadecanoate
Mass and charge balanced.
Compounds:
- (10E)-octadecenoate (MNXM26183; chebi:194438), C18H33O2, charge -1, SMILES CCCCCCC/C=C/CCCCCCCCC(=O)[O-]
- H2O (WATER; mnx:WATER), H2O, charge 0, SMILES [H]O[H]
- (R)-10-hydroxyoctadecanoate (MNXM4197; chebi:15683), C18H35O3, charge -1, SMILES CCCCCCCC[C@@H](O)CCCCCCCCC(=O)[O-]

The same reaction in each source database:
- Rhea 75755: (10E)-octadecenoate + H2O = 10-hydroxyoctadecanoate
